LARP1B: innate immunity interactions
Curated in InnateDB. Organism: Homo sapiens.

- APP interacts with LARP1B (physical association). protein array, PMID 21832049